N,N'-monomethylenebis(pyridiniumaldoxime)
Cavia porcellus, Comparative Toxicogenomics Database, MeSH C005514

Interactions in context:
- N,N'-monomethylenebis(pyridiniumaldoxime) inhibits the reaction [cyclohexyl methylphosphonofluoridate results in decreased activity of ACHE protein] (PMID 19778239, 20433814)
- N,N'-monomethylenebis(pyridiniumaldoxime) inhibits the reaction [Organophosphorus Compounds results in decreased activity of ACHE protein] (PMID 20096273)
- N,N'-monomethylenebis(pyridiniumaldoxime) inhibits the reaction [Paraoxon results in decreased activity of ACHE protein] (PMID 20971170)
- N,N'-monomethylenebis(pyridiniumaldoxime) inhibits the reaction [Sarin results in decreased activity of ACHE protein] (PMID 19778239, 20433814)
- N,N'-monomethylenebis(pyridiniumaldoxime) inhibits the reaction [S-(N,N-diethylaminoethyl) isobutyl methylphosphothiolate results in decreased activity of ACHE protein] (PMID 19778239, 20433814)
- N,N'-monomethylenebis(pyridiniumaldoxime) inhibits the reaction [VX-agent results in decreased activity of ACHE protein] (PMID 19778239, 20433814)
